Automatic matches of the figure's words to Drosophila melanogaster gene names (unchecked): MP1, Gr64f, Dsk

Caption: DSK regulates sugar sensitivity and feeding in Drosophila. (a) The MP1/MP3 neurons receive nutrient signals of unknown origin. Upon feeding DSK is released and inhibits responsiveness of afferent gustatory receptor neurons (GRNs) that express the DSK receptor CCKL17D3, as well as the sugar receptor Gr64f and the gene takeout (to). (b) Scheme depicting the action of MP1/MP3 neurons after food intake. It is likely that a parallel pathway acts on unknown neurons (indicated by ?) to decrease sugar sensing. Panel b is based on Guo et al. []
Paper: Cholecystokinin/sulfakinin peptide signaling: conserved roles at the intersection between feeding, mating and aggression. Dick R. Nässel, et al. Cell Mol Life Sci. 2022;79(3):188. PMC8921109, F8
Pathway figure: Cholecystokinin/sulfakinin peptide signaling: conserved roles at the intersection between feeding, mating and aggression
